Wu2010 - Rheumatoid arthritis map layout updated (BioModels MODEL2302140001) (part 3 of 4)

Publication: doi:10.1371/journal.pone.0010137

- SOD2 [c10]: symbol s221; rna; initial 0. http://www.ncbi.nlm.nih.gov/pubmed/18454843 PMID: 18454843
- SOD2 [c10]: symbol s220; gene; initial 0. http://www.ncbi.nlm.nih.gov/pubmed/18454843 PMID: 18454843
- SOS1: symbol s870; protein; in Membrane; initial 0. http://www.ncbi.nlm.nih.gov/pubmed/19290479 PMID: 19290479
- SRF: symbol s796; protein; in Membrane; initial 0. http://www.ncbi.nlm.nih.gov/pubmed/17515956 PMID: 17515956 http://www.ncbi.nlm.nih.gov/pubmed/19710928 PMID: 19710928
- STAT1 (phosphorylated) [Membrane]: symbol s794; protein; initial 0. http://www.ncbi.nlm.nih.gov/pubmed/17665400 PMID: 17665400 http://www.ncbi.nlm.nih.gov/pubmed/12905466 PMID: 12905466
- STAT1 [Membrane]: symbol s793; protein; initial 0. http://www.ncbi.nlm.nih.gov/pubmed/17665400 PMID: 17665400 http://www.ncbi.nlm.nih.gov/pubmed/12905466 PMID: 12905466
- STAT5A (phosphorylated) [Membrane]: symbol s791; protein; initial 0
- STAT5A [Membrane]: symbol s790; protein; initial 0
- STMN1 (phosphorylated) [Membrane]: symbol s1125; protein; initial 0. http://www.ncbi.nlm.nih.gov/pubmed/18250114 PMID: 18250114
- STMN1 [Membrane]: symbol s1124; protein; initial 0. http://www.ncbi.nlm.nih.gov/pubmed/18388148 PMID: 18388148 http://www.ncbi.nlm.nih.gov/pubmed/18250114 PMID: 18250114
- TAB1/TAB2/TAK1 [Membrane]: symbol s42; complex; initial 0
- TAB1/TAB2/TAK1 [Cytosol]: symbol s29; complex; initial 0
- TAP1,2: symbol s788; protein; in endoplasmic reticulum; initial 0. http://www.ncbi.nlm.nih.gov/pubmed/19563633 PMID: 19563633 http://www.ncbi.nlm.nih.gov/pubmed/12905466 PMID: 12905466
- TBK1: symbol s108; protein; in Membrane; initial 0. http://www.ncbi.nlm.nih.gov/pubmed/18452992 PMID: 18452992
- TBK1/IKBKE: symbol s110; complex; in Membrane; initial 0
- TFPI: symbol s787; protein; in Membrane; initial 0. http://www.ncbi.nlm.nih.gov/pubmed/17134501 PMID: 17134501 http://www.ncbi.nlm.nih.gov/pubmed/19563633 PMID: 19563633
- TGFB1: symbol s464; protein; in default; initial 0. http://www.ncbi.nlm.nih.gov/pubmed/17594488 PMID: 17594488 http://www.ncbi.nlm.nih.gov/pubmed/17515956 PMID: 17515956 http://www.ncbi.nlm.nih.gov/pubmed/19290479 PMID: 19290479
- TGFB1/TGFBR1: symbol s1215; complex; in Membrane; initial 0
- TGFBR1: symbol s1090; protein; in Membrane; initial 0. http://www.ncbi.nlm.nih.gov/pubmed/17594488 PMID: 17594488 http://www.ncbi.nlm.nih.gov/pubmed/19290479 PMID: 19290479
- THBS1 [c10]: symbol s1012; rna; initial 0. http://www.ncbi.nlm.nih.gov/pubmed/17665400 PMID: 17665400 http://www.ncbi.nlm.nih.gov/pubmed/17594488 PMID: 17594488 http://www.ncbi.nlm.nih.gov/pubmed/17568789 PMID: 17568789
- THBS1 [c10]: symbol s1011; gene; initial 0. http://www.ncbi.nlm.nih.gov/pubmed/17665400 PMID: 17665400 http://www.ncbi.nlm.nih.gov/pubmed/17594488 PMID: 17594488 http://www.ncbi.nlm.nih.gov/pubmed/17568789 PMID: 17568789
- TICAM1: symbol s99; protein; in Membrane; initial 0. http://www.ncbi.nlm.nih.gov/pubmed/18452992 PMID: 18452992
- TICAM2: symbol s97; protein; in Membrane; initial 0. http://www.ncbi.nlm.nih.gov/pubmed/18452992 PMID: 18452992
- TIRAP: symbol s74; protein; in Membrane; initial 0. http://www.ncbi.nlm.nih.gov/pubmed/18452992 PMID: 18452992
- TIRAP/MYD88: symbol s1237; complex; in Membrane; initial 0
- TLR2,4: symbol s328; protein; in Membrane; initial 0. http://www.ncbi.nlm.nih.gov/pubmed/18452992 PMID: 18452992 http://www.ncbi.nlm.nih.gov/pubmed/18205922 PMID: 18205922 http://www.ncbi.nlm.nih.gov/pubmed/17652167 PMID: 17652167 http://www.ncbi.nlm.nih.gov/pubmed/19842941 PMID: 19842941
- TLR5: symbol s780; protein; in Membrane; initial 0. http://www.ncbi.nlm.nih.gov/pubmed/19710928 PMID: 19710928
- TNF [default]: symbol s734; protein; initial 0. http://www.ncbi.nlm.nih.gov/pubmed/18454843 PMID: 18454843 http://www.ncbi.nlm.nih.gov/pubmed/18383392 PMID: 18383392 http://www.ncbi.nlm.nih.gov/pubmed/18281366 PMID: 18281366 http://www.ncbi.nlm.nih.gov/pubmed/17134501 PMID: 17134501 http://www.ncbi.nlm.nih.gov/pubmed/19290479 PMID: 19290479
- TNF [c10]: symbol s211; rna; initial 0. http://www.ncbi.nlm.nih.gov/pubmed/18454843 PMID: 18454843 http://www.ncbi.nlm.nih.gov/pubmed/18383392 PMID: 18383392 http://www.ncbi.nlm.nih.gov/pubmed/18281366 PMID: 18281366 http://www.ncbi.nlm.nih.gov/pubmed/17134501 PMID: 17134501 http://www.ncbi.nlm.nih.gov/pubmed/19290479 PMID: 19290479
- TNF [c10]: symbol s210; gene; initial 0. http://www.ncbi.nlm.nih.gov/pubmed/18454843 PMID: 18454843 http://www.ncbi.nlm.nih.gov/pubmed/18383392 PMID: 18383392 http://www.ncbi.nlm.nih.gov/pubmed/18281366 PMID: 18281366 http://www.ncbi.nlm.nih.gov/pubmed/17134501 PMID: 17134501 http://www.ncbi.nlm.nih.gov/pubmed/19290479 PMID: 19290479
- TNF/TNFRSF1A,B: symbol s1217; complex; in Membrane; initial 0. http://www.ncbi.nlm.nih.gov/pubmed/19290479 PMID: 19290479
- TNFAIP3 [c10]: symbol s219; rna; initial 0. http://www.ncbi.nlm.nih.gov/pubmed/18454843 PMID: 18454843 http://www.ncbi.nlm.nih.gov/pubmed/17134501 PMID: 17134501
- TNFAIP3 [c10]: symbol s218; gene; initial 0. http://www.ncbi.nlm.nih.gov/pubmed/17134501 PMID: 17134501
- TNFRSF10A [c10]: symbol s721; rna; initial 0. http://www.ncbi.nlm.nih.gov/pubmed/19290479 PMID: 19290479
- TNFRSF10A [c10]: symbol s719; gene; initial 0. http://www.ncbi.nlm.nih.gov/pubmed/19290479 PMID: 19290479
- TNFRSF10B [c10]: symbol s722; rna; initial 0. http://www.ncbi.nlm.nih.gov/pubmed/19290479 PMID: 19290479
- TNFRSF10B [c10]: symbol s720; gene; initial 0. http://www.ncbi.nlm.nih.gov/pubmed/19290479 PMID: 19290479
- TNFRSF1A,B: symbol s1001; protein; in Membrane; initial 0. http://www.ncbi.nlm.nih.gov/pubmed/18205922 PMID: 18205922 http://www.ncbi.nlm.nih.gov/pubmed/17134501 PMID: 17134501 http://www.ncbi.nlm.nih.gov/pubmed/19290479 PMID: 19290479
- TNNC1: symbol s1163; protein; in Membrane; initial 0. http://www.ncbi.nlm.nih.gov/pubmed/17515956 PMID: 17515956
- TNNC1+Ca_super_2+: symbol s1169; protein; in Membrane; initial 0. http://www.ncbi.nlm.nih.gov/pubmed/17515956 PMID: 17515956
- TNNI1: symbol s1157; protein; in Membrane; initial 0. http://www.ncbi.nlm.nih.gov/pubmed/18250114 PMID: 18250114
- TNNI2: symbol s1158; protein; in Membrane; initial 0. http://www.ncbi.nlm.nih.gov/pubmed/18250114 PMID: 18250114 http://www.ncbi.nlm.nih.gov/pubmed/15479887 PMID: 15479887
- TNNI3: symbol s1162; protein; in Membrane; initial 0
- TNNI3/ACTC1: symbol s1171; complex; in Membrane; initial 0
- TNNT2: symbol s1161; protein; in Membrane; initial 0. http://www.ncbi.nlm.nih.gov/pubmed/18250114 PMID: 18250114 http://www.ncbi.nlm.nih.gov/pubmed/15479887 PMID: 15479887
- TNNT2/TNNI3/TNNC1: symbol s1164; complex; in Membrane; initial 0
- TP53 (phosphorylated) [nucleus]: symbol s711; protein; initial 0. http://www.ncbi.nlm.nih.gov/pubmed/17594488 PMID: 17594488 http://www.ncbi.nlm.nih.gov/pubmed/18250114 PMID: 18250114 http://www.ncbi.nlm.nih.gov/pubmed/19290479 PMID: 19290479
- TP53 [nucleus]: symbol s710; protein; initial 0. http://www.ncbi.nlm.nih.gov/pubmed/17594488 PMID: 17594488 http://www.ncbi.nlm.nih.gov/pubmed/18250114 PMID: 18250114 http://www.ncbi.nlm.nih.gov/pubmed/19290479 PMID: 19290479
- TP73 [nucleus]: symbol s716; protein; initial 0. http://www.ncbi.nlm.nih.gov/pubmed/19290479 PMID: 19290479
- TP73 (phosphorylated) [nucleus]: symbol s714; protein; initial 0. http://www.ncbi.nlm.nih.gov/pubmed/19290479 PMID: 19290479
- TPM1: symbol s1174; protein; in Membrane; initial 0
- TPM1/ACTC1/TNNT2: symbol s1175; complex; in Membrane; initial 0
- TPPP [Membrane]: symbol s736; protein; initial 0
- TPPP [nucleus]: symbol s735; protein; initial 0
- TRAF1 [c10]: symbol s213; rna; initial 0. http://www.ncbi.nlm.nih.gov/pubmed/18454843 PMID: 18454843 http://www.ncbi.nlm.nih.gov/pubmed/19842941 PMID: 19842941 http://www.ncbi.nlm.nih.gov/pubmed/17515956 PMID: 17515956
- TRAF1 [c10]: symbol s212; gene; initial 0. http://www.ncbi.nlm.nih.gov/pubmed/18454843 PMID: 18454843 http://www.ncbi.nlm.nih.gov/pubmed/19842941 PMID: 19842941 http://www.ncbi.nlm.nih.gov/pubmed/17515956 PMID: 17515956
- TRAF2: symbol s368; protein; in Membrane; initial 0. http://www.ncbi.nlm.nih.gov/pubmed/19290479 PMID: 19290479
- TRAF3: symbol s180; protein; in Membrane; initial 0. http://www.ncbi.nlm.nih.gov/pubmed/18452992 PMID: 18452992
- TRAF6 [c10]: symbol s360; rna; initial 0. http://www.ncbi.nlm.nih.gov/pubmed/18452992 PMID: 18452992
- TRAF6 [c10]: symbol s359; gene; initial 0. http://www.ncbi.nlm.nih.gov/pubmed/18452992 PMID: 18452992
- TRAF6 [Membrane]: symbol s36; protein; initial 0. http://www.ncbi.nlm.nih.gov/pubmed/18452992 PMID: 18452992
- TRAM1: symbol s236; protein; in Membrane; initial 0. http://www.ncbi.nlm.nih.gov/pubmed/18452992 PMID: 18452992
- TSC2 (phosphorylated) [Membrane]: symbol s777; protein; initial 0. http://www.ncbi.nlm.nih.gov/pubmed/17515956 PMID: 17515956
- TSC2 [Membrane]: symbol s776; protein; initial 0. http://www.ncbi.nlm.nih.gov/pubmed/17515956 PMID: 17515956
- TXK: symbol s1121; protein; in Membrane; initial 0. http://www.ncbi.nlm.nih.gov/pubmed/18250114 PMID: 18250114
- TYROBP (phosphorylated) [Membrane]: symbol s775; protein; initial 0. http://www.ncbi.nlm.nih.gov/pubmed/18042642 PMID: 18042642
- TYROBP [Membrane]: symbol s772; protein; initial 0. http://www.ncbi.nlm.nih.gov/pubmed/18042642 PMID: 18042642
- UQCRC1: symbol s771; protein; in Mitochondrion; initial 0. http://www.ncbi.nlm.nih.gov/pubmed/17515956 PMID: 17515956
- VAV1,2 (phosphorylated) [Membrane]: symbol s765; protein; initial 0. http://www.ncbi.nlm.nih.gov/pubmed/18629129 PMID: 18629129 http://www.ncbi.nlm.nih.gov/pubmed/17134501 PMID: 17134501
- VAV1,2 [Membrane]: symbol s762; protein; initial 0. http://www.ncbi.nlm.nih.gov/pubmed/18629129 PMID: 18629129 http://www.ncbi.nlm.nih.gov/pubmed/17134501 PMID: 17134501
- VEGFC: symbol s1077; protein; in default; initial 0. http://www.ncbi.nlm.nih.gov/pubmed/17134501 PMID: 17134501
- VEGFC/MET: symbol s1214; complex; in Membrane; initial 0
- Wnt signaling pathway: symbol s1181; phenotype; in Membrane; initial 0
- YAP1 (phosphorylated) [Membrane]: symbol s496; protein; initial 0. http://www.ncbi.nlm.nih.gov/pubmed/19290479 PMID: 19290479
- YAP1 [Membrane]: symbol s495; protein; initial 0. http://www.ncbi.nlm.nih.gov/pubmed/19290479 PMID: 19290479
- YWHAQ [c10]: symbol s708; rna; initial 0. http://www.ncbi.nlm.nih.gov/pubmed/19290479 PMID: 19290479
- YWHAQ [c10]: symbol s707; gene; initial 0. http://www.ncbi.nlm.nih.gov/pubmed/19290479 PMID: 19290479
- YWHAQ [Membrane]: symbol s463; protein; initial 0. http://www.ncbi.nlm.nih.gov/pubmed/19290479 PMID: 19290479
- ZAP70 (phosphorylated) [Membrane]: symbol s932; protein; initial 0. http://www.ncbi.nlm.nih.gov/pubmed/17515956 PMID: 17515956
- ZAP70 [Membrane]: symbol s774; protein; initial 0. http://www.ncbi.nlm.nih.gov/pubmed/17515956 PMID: 17515956
- ZFP36 [c10]: symbol s209; rna; initial 0. http://www.ncbi.nlm.nih.gov/pubmed/18454843 PMID: 18454843 http://www.ncbi.nlm.nih.gov/pubmed/19710928 PMID: 19710928
- ZFP36 [c10]: symbol s208; gene; initial 0. http://www.ncbi.nlm.nih.gov/pubmed/18454843 PMID: 18454843 http://www.ncbi.nlm.nih.gov/pubmed/19710928 PMID: 19710928
- active_cAMP: symbol s1109; simple molecule; in Membrane; initial 0. KEGG http://www.genome.jp/kegg/
- actived_H_sub_2_endsub_O_sub_2: symbol s1136; simple molecule; in Membrane; initial 0
- cAMP: symbol s954; simple molecule; in Membrane; initial 0. KEGG http://www.genome.jp/kegg/
- unknown TF [c10]: symbol s346; rna; initial 0. http://www.ncbi.nlm.nih.gov/pubmed/19342689 PMID: 19342689
- unknown TF [c10]: symbol s344; gene; initial 0. http://www.ncbi.nlm.nih.gov/pubmed/19342689 PMID: 19342689
- VEGFA [c10]: symbol s1249; gene; initial 0. KEGG http://www.genome.jp/kegg/
- VEGFA [c10]: symbol s1250; rna; initial 0. KEGG http://www.genome.jp/kegg/
- IFNB1: symbol s1251; rna; in c10; initial 0
- CCND1 [c10]: symbol s1252; rna; initial 0
- ADCY7: symbol s1256; protein; in Membrane; initial 0. http://www.ncbi.nlm.nih.gov/pubmed/19563633 PMID: 19563633

Reactions
1. re1: JUN [Membrane] => JUN (phosphorylated) [Membrane] (active)
   catalysts: MAPK8 (phosphorylated), MAPK14 (phosphorylated) [Membrane], MAPK1 (phosphorylated) [Membrane]
   KEGG http://www.genome.jp/kegg-bin/show_pathway?hsa04010+3725
2. re3: TIRAP/MYD88 => IRAK1/TRAF6
   catalyst: IRAK4
   KEGG http://www.genome.jp/kegg-bin/show_pathway?hsa04620+7189
3. re6 (dissociation): IRAK1/TRAF6 => IRAK1 (phosphorylated) [Membrane] + TRAF6 [Membrane]
   inhibitor: IRAK3
   http://www.ncbi.nlm.nih.gov/pubmed/18452992 PMID: 18452992 http://www.ncbi.nlm.nih.gov/pubmed/17515956 PMID: 17515956 http://www.ncbi.nlm.nih.gov/pubmed/18454843 PMID: 18454843
4. re8 (transport): TAB1/TAB2/TAK1 [Membrane] => TAB1/TAB2/TAK1 [Cytosol]
   catalysts: IRAK1/TRAF6, RIPK1/TRAF6
   http://www.ncbi.nlm.nih.gov/pubmed/18452992 PMID: 18452992
5. re17 (transcription): NFKB1/MAP3K8 => Inflammatory cytokine
   http://www.ncbi.nlm.nih.gov/pubmed/18452992 PMID: 18452992 http://www.ncbi.nlm.nih.gov/pubmed/18454843 PMID: 18454843
6. re22 (heterodimer association): MYD88 (active) + TIRAP => TIRAP/MYD88
   modifier: LY96/TLR2,4
   http://www.ncbi.nlm.nih.gov/pubmed/18452992 PMID: 18452992
7. re23: TICAM2 => TICAM2 (active)
   modifier: LY96/TLR2,4
   http://www.ncbi.nlm.nih.gov/pubmed/18452992 PMID: 18452992
8. re24: TICAM1 => TICAM1 (active)
   possible catalyst: TICAM2
   inhibitors: SARM, SARM1
   catalyst: TRAM1
   http://www.ncbi.nlm.nih.gov/pubmed/18452992 PMID: 18452992
9. re25 (heterodimer association): RIPK1 + TRAF6 [Membrane] => RIPK1/TRAF6
   catalyst: TICAM1
   http://www.ncbi.nlm.nih.gov/pubmed/18452992 PMID: 18452992
10. re26 (heterodimer association): TBK1 + IKBKE => TBK1/IKBKE
   catalyst: TRAF3
   http://www.ncbi.nlm.nih.gov/pubmed/18452992 PMID: 18452992
11. re27: TRAF3 => TRAF3 (active)
   catalyst: TICAM1
   http://www.ncbi.nlm.nih.gov/pubmed/18452992 PMID: 18452992
12. re28: IRF7 [Membrane] => IRF7 (phosphorylated) [Membrane]
   catalyst: TBK1/IKBKE
   KEGG http://www.genome.jp/kegg-bin/show_pathway?hsa04620+3665
13. re29: IRF3 [Membrane] => IRF3 (phosphorylated) [Membrane]
   catalyst: TBK1/IKBKE
   http://www.ncbi.nlm.nih.gov/pubmed/18452992 PMID: 18452992
14. re30 (transcription): IRF3 (phosphorylated) [Membrane] => Inflammatory cytokines
   http://www.ncbi.nlm.nih.gov/pubmed/18452992 PMID: 18452992
15. re31 (transcription): IRF3 (phosphorylated) [Membrane] => Chemotactic effects
   http://www.ncbi.nlm.nih.gov/pubmed/18452992 PMID: 18452992 http://www.ncbi.nlm.nih.gov/pubmed/17875202 PMID: 17875202
16. re32 (transcription): IRF3 (phosphorylated) [Membrane] => Costimulatory molecule
   http://www.ncbi.nlm.nih.gov/pubmed/18452992 PMID: 18452992
17. re33 (transcription): IRF7 (phosphorylated) [Membrane] => Inflammatory cytokines
18. re34: FADD => FADD (active)
   modifier: TIRAP/MYD88
   catalyst: CASP8AP2
   KEGG http://www.genome.jp/kegg-bin/show_pathway?hsa04620+8772
19. re35: CASP8 => CASP8 (active)
   catalyst: FADD
   KEGG http://www.genome.jp/kegg-bin/show_pathway?hsa04620+8772
20. re37: IKK [Membrane] (s312) => IKK [Membrane] (s140)
   catalysts: TAB1/TAB2/TAK1 [Cytosol], MAP3K14 (phosphorylated) [Membrane], AKT2 (phosphorylated) [Membrane]
   http://www.ncbi.nlm.nih.gov/pubmed/18452992 PMID: 18452992
21. re39: NFKBIA [Membrane] => NFKBIA (phosphorylated) [Membrane]
   catalyst: IKK [Membrane] (s140)
   http://www.ncbi.nlm.nih.gov/pubmed/18452992 PMID: 18452992 KEGG http://www.genome.jp/kegg-bin/show_pathway?hsa04620+4792
22. re40 (heterodimer association): NFKBIA (phosphorylated) [Membrane] + NFKB1 [Membrane] => NFKB1/MAP3K8
   KEGG http://www.genome.jp/kegg-bin/show_pathway?hsa04620+4790
23. re41: MAP3K1 [Membrane] => MAP3K1 (phosphorylated) [Membrane] (active)
   catalysts: MAP4K4, RAC1,2, TRAF6 [Membrane]
   KEGG http://www.genome.jp/kegg-bin/show_pathway?hsa04010+4214
24. re42: MAP2K4 [Membrane] => MAP2K4 (phosphorylated) [Membrane]
   catalysts: MAP3K1 (phosphorylated) [Membrane], RAC1,2
   KEGG http://www.genome.jp/kegg-bin/show_pathway?hsa04010+6416
25. re43: MAPK3 => MAPK8 (phosphorylated) (active)
   catalysts: MAP2K4 (phosphorylated) [Membrane], MAP3K5, RAC1,2, RAP1B (phosphorylated) [Membrane]
   KEGG http://www.genome.jp/kegg-bin/show_pathway?hsa04010+5879
26. re47: MAP2K6 [Membrane] => MAP2K6 (phosphorylated) [Membrane]
   catalysts: TAB1/TAB2/TAK1 [Cytosol], MAP3K1 (phosphorylated) [Membrane], MAP3K5, RAC1,2
   KEGG http://www.genome.jp/kegg-bin/show_pathway?hsa04912+5606
27. re48: MAPK14 [Membrane] => MAPK14 (phosphorylated) [Membrane]
   catalysts: MAP2K6 (phosphorylated) [Membrane], MAP2K3 (phosphorylated) [Membrane]
   KEGG http://www.genome.jp/kegg-bin/show_pathway?hsa04010+1432
28. re49 (transcription): JUN (phosphorylated) [Membrane] (active) => Inflammatory cytokine
   KEGG http://www.genome.jp/kegg-bin/show_pathway?hsa04010+3725
29. re50 (unknown transition): LY96/TLR2,4 => PELI1
   http://www.ncbi.nlm.nih.gov/pubmed/18452992 PMID: 18452992
30. re51 (unknown transition): PELI2 => NFKB1/MAP3K8
31. re53 (transcription): CXCL1-3 [c10] (gene) => CXCL1-3 [c10] (RNA)
   trigger (required activator): Inflammatory cytokine
   http://www.ncbi.nlm.nih.gov/pubmed/18205922 PMID: 18205922
32. re54 (transcription): CCL4 [c10] (gene) => CCL4 [c10] (RNA)
   modifier: Inflammatory cytokine
   trigger (required activator): ICAM1 [c10] (RNA)
   http://www.ncbi.nlm.nih.gov/pubmed/18454843 PMID: 18454843
33. re56 (transcription): Inflammatory cytokine => IL1B
   inhibitors: CCL4 [c10] (RNA), ICAM1 [c10] (RNA)
   http://www.ncbi.nlm.nih.gov/pubmed/18454843 PMID: 18454843
34. re57 (transcription): ICAM1 [c10] (gene) => ICAM1 [c10] (RNA)
   trigger (required activator)s: IL8 [c10] (gene), IL6, PDE4B [c10] (RNA)
   http://www.ncbi.nlm.nih.gov/pubmed/18454843 PMID: 18454843
35. re61 (transcription): Inflammatory cytokine => IL6
   trigger (required activator)s: CROP [c10] (gene), ZFP36 [c10] (RNA), TNFAIP3 [c10] (RNA), FOS
   inhibitor: IL1RN [c10] (RNA)
   http://www.ncbi.nlm.nih.gov/pubmed/18454843 PMID: 18454843
36. re62 (transcription): NFKBIA [c10] (gene) => NFKBIA [c10] (RNA)
   trigger (required activator): IL6
   http://www.ncbi.nlm.nih.gov/pubmed/18454843 PMID: 18454843
37. re63 (transcription): CROP [c10] (gene) => CROP [c10] (RNA)
   trigger (required activator): PTGS2 [c10] (RNA)
   http://www.ncbi.nlm.nih.gov/pubmed/18454843 PMID: 18454843
38. re64 (translation): NFKBIA [c10] (RNA) => NFKBIA [Membrane]
39. re66 (transcription): IL1RN [c10] (gene) => IL1RN [c10] (RNA)
   trigger (required activator): IL6
   inhibitor: PTGS2 [c10] (RNA)
   http://www.ncbi.nlm.nih.gov/pubmed/18454843 PMID: 18454843
40. re67 (transcription): IL8 [c10] (gene) => IL8 [c10] (RNA)
   inhibitor: IL1RN [c10] (RNA)
   trigger (required activator)s: TNFAIP3 [c10] (RNA), ADM [c10] (RNA)
   PMID: 18454843 http://www.ncbi.nlm.nih.gov/pubmed/18454843
41. re68 (transcription): PTGS2 [c10] (gene) => PTGS2 [c10] (RNA)
   inhibitors: IL1RN [c10] (RNA), CCL4 [c10] (RNA)
   trigger (required activator)s: IL8 [c10] (RNA), IL6
   modifier: NFKB1/MAP3K8
   http://www.ncbi.nlm.nih.gov/pubmed/18454843 PMID: 18454843
42. re69 (transcription): ZFP36 [c10] (gene) => ZFP36 [c10] (RNA)
   trigger (required activator): IL6
   http://www.ncbi.nlm.nih.gov/pubmed/18454843 PMID: 18454843
43. re70 (transcription): TNF [c10] (gene) => TNF [c10] (RNA)
   inhibitor: NFKBIA [c10] (RNA)
   trigger (required activator)s: IL6, IL8 [c10] (RNA), PDE4B [c10] (RNA)
   modifier: Inflammatory cytokine
   http://www.ncbi.nlm.nih.gov/pubmed/18454843 PMID: 18454843
44. re71 (transcription): TRAF1 [c10] (gene) => TRAF1 [c10] (RNA)
   trigger (required activator): TNF [c10] (RNA)
   http://www.ncbi.nlm.nih.gov/pubmed/18454843 PMID: 18454843
45. re72 (transcription): PPP1R15A [c10] (gene) => PPP1R15A [c10] (RNA)
   inhibitor: TNF [c10] (RNA)
   trigger (required activator)s: TNFAIP3 [c10] (RNA), IL6, CROP [c10] (RNA)
   http://www.ncbi.nlm.nih.gov/pubmed/18454843 PMID: 18454843
46. re73 (transcription): DUSP2 [c10] (gene) => DUSP2 [c10] (RNA)
   inhibitor: TNF [c10] (RNA)
   trigger (required activator)s: TNFAIP3 [c10] (RNA), ADM [c10] (RNA), IL6, CROP [c10] (RNA)
   http://www.ncbi.nlm.nih.gov/pubmed/18454843 PMID: 18454843
47. re74 (transcription): TNFAIP3 [c10] (gene) => TNFAIP3 [c10] (RNA)
   trigger (required activator)s: CROP [c10] (RNA), IL6
   http://www.ncbi.nlm.nih.gov/pubmed/18454843 PMID: 18454843
48. re75 (transcription): SOD2 [c10] (gene) => SOD2 [c10] (RNA)
   trigger (required activator): IL6
   inhibitor: NFKBIA [c10] (RNA)
   http://www.ncbi.nlm.nih.gov/pubmed/18454843 PMID: 18454843
49. re76 (transcription): PDE4B [c10] (gene) => PDE4B [c10] (RNA)
   trigger (required activator)s: IL6, IL1B
   http://www.ncbi.nlm.nih.gov/pubmed/18454843 PMID: 18454843
50. re77 (transcription): ADM [c10] (gene) => ADM [c10] (RNA)
   trigger (required activator)s: TNF [c10] (RNA), IL6, CROP [c10] (RNA)
   KEGG http://www.genome.jp/kegg-bin/show_pathway?hsa04620+3446 http://www.ncbi.nlm.nih.gov/pubmed/18454843 PMID: 18454843
51. re78 (transcription): JUNB [c10] (gene) => JUNB [c10] (RNA)
   trigger (required activator): IL6
   inhibitor: IL1B
52. re79 (translation): JUNB [c10] (RNA) => JUNB [Membrane]
53. re81: NAMPT [c10] (gene) => NAMPT [c10] (RNA)
   trigger (required activator): IL6
54. re82: TRAM1 => TRAM1 (active)
   modifier: LY96/TLR2,4
   http://www.ncbi.nlm.nih.gov/pubmed/18452992 PMID: 18452992
55. re83: MAP3K14 [Membrane] => MAP3K14 (phosphorylated) [Membrane]
   catalyst: TAB1/TAB2/TAK1 [Cytosol]
   KEGG http://www.genome.jp/kegg-bin/show_pathway?hsa04621+257397
56. re84 (transcription): MMP3 [c10] (gene) => MMP3 [c10] (RNA)
   inhibitor: MIR155 [c10] (antisense RNA)
   http://www.ncbi.nlm.nih.gov/pubmed/18383392 PMID: 18383392
57. re85 (transcription): MMP1 [c10] (gene) => MMP1 [c10] (RNA)
   inhibitor: MIR155 [c10] (antisense RNA)
   http://www.ncbi.nlm.nih.gov/pubmed/18383392 PMID: 18383392
58. re86 (transcription): MIR155 [c10] (gene) => MIR155 [c10] (antisense RNA)
   inhibitor: DYNLRB1
   http://www.ncbi.nlm.nih.gov/pubmed/18383392 PMID: 18383392
59. re87: CCNA2 => CCNA2 (active)
   inhibitor: CDKN1A
   KEGG http://www.genome.jp/kegg-bin/show_pathway?hsa04110+890
60. re88: CCND2 => CCND2 (active)
   inhibitor: CDKN1A
   possible catalyst: MAPK8 (phosphorylated)
   KEGG http://www.genome.jp/kegg-bin/show_pathway?hsa04115+894
61. re90 (translation): SOD2 [c10] (RNA) => SOD2 [Mitochondrion]
62. re91 (translation): PPP1R15A [c10] (RNA) => PPP1R15A [endoplasmic reticulum]
63. re92 (translation): PDE4B [c10] (RNA) => PDE4B [Golgi apparatus]
64. re94 (dissociation): NFKB1/MAP3K8 => MAP3K8 (phosphorylated) + NFKB1 [Membrane] (active)
   catalyst: AKT2 (phosphorylated) [Membrane]
   KEGG http://www.genome.jp/kegg-bin/show_pathway?hsa04620+1326
65. re95: MAP2K1 [Membrane] => MAP2K1 (phosphorylated) [Membrane] (active)
   catalysts: MAP3K8 (phosphorylated), RAF1 (phosphorylated) [Membrane], PRKCD
   KEGG http://www.genome.jp/kegg-bin/show_pathway?hsa04620+1326
66. re96: MAPK1 [Membrane] => MAPK1 (phosphorylated) [Membrane] (active)
   catalysts: MAP2K1 (phosphorylated) [Membrane], PRKACG, MAP2K2 (phosphorylated) [Membrane]
   KEGG http://www.genome.jp/kegg-bin/show_pathway?hsa04010+5594
67. re97: FOS => FOS (active)
   catalysts: MAPK1 (phosphorylated) [Membrane], MAPK8 (phosphorylated), MAPK14 (phosphorylated) [Membrane]
   possible catalyst: SRF
   KEGG http://www.genome.jp/kegg-bin/show_pathway?hsa04620+2353
68. re99 (transcription): BCL2A1 [c10] (gene) => BCL2A1 [c10] (RNA)
   modifier: NFKB1/MAP3K8
   KEGG http://www.genome.jp/kegg-bin/show_pathway?hsa04210+4790
69. re101 (transport): NFKB1 [Membrane] (active) => NFKB1 [nucleus] (active)
70. re102 (transcription): MIR346 [c10] (gene) => MIR346 [c10] (RNA)
71. re104 (transcription): unknown TF [c10] (gene) => unknown TF [c10] (RNA)
   inhibitor: MIR346 [c10] (RNA)
   http://www.ncbi.nlm.nih.gov/pubmed/19342689 PMID: 19342689
72. re105 (transcription): BTK [c10] (gene) => BTK [c10] (RNA)
   trigger (required activator): unknown TF [c10] (RNA)
   http://www.ncbi.nlm.nih.gov/pubmed/19342689 PMID: 19342689
73. re106 (transcription): MIR146 [c10] (gene) => MIR146 [c10] (RNA)
   trigger (required activator): NFKB1 [nucleus]
   http://www.ncbi.nlm.nih.gov/pubmed/18383392 PMID: 18383392
74. re107 (transcription): TRAF6 [c10] (gene) => TRAF6 [c10] (RNA)
   inhibitor: MIR146 [c10] (RNA)
75. re108 (transcription): IRAK1 [c10] (gene) => IRAK1 [c10] (RNA)
   inhibitor: MIR146 [c10] (RNA)
   http://www.ncbi.nlm.nih.gov/pubmed/18383392 PMID: 18383392
76. re109 (translation): TRAF6 [c10] (RNA) => TRAF6 [Membrane]
77. re110 (translation): IRAK1 [c10] (RNA) => TIRAP/MYD88
78. re113: MAP3K5 => MAP3K5 (active)
   catalysts: TRAF2, RAC1,2, DAXX, TRAF6 [Membrane]
   KEGG http://www.genome.jp/kegg-bin/show_pathway?hsa04010+4217
79. re114: TRAF2 => TRAF2 (active)
   modifiers: TNF/TNFRSF1A,B, IL1A/IL1R1
   KEGG http://www.genome.jp/kegg-bin/show_pathway?hsa04010+7186
80. re115: PTPN11 [Membrane] => PTPN11 (phosphorylated) [Membrane] (active)
   modifier: FGF1/FGFR1
   catalyst: GAB2 (phosphorylated) [Membrane]
   inhibitor: actived_H_sub_2_endsub_O_sub_2
   KEGG http://www.genome.jp/kegg-bin/show_pathway?hsa04670+4689
81. re118: PIK3R5 => PIK3AP1/PIK3R5
   catalysts: GAB1, CSK, GNB1, JAK3, RAC1,2, ZAP70 (phosphorylated) [Membrane], CD19, NRAS, CD28, PDGFA/PDGFRA, GAB2 (phosphorylated) [Membrane], GNAI3
   modifiers: EGF/EGFR, FGF1/FGFR1, MICB/KLRK1/HCST
   KEGG http://www.genome.jp/kegg-bin/show_pathway?hsa04012+23533
82. re119: AKT2 [Membrane] => AKT2 (phosphorylated) [Membrane] (active)
   modifiers: PIK3AP1/PIK3R5, PARVG/ILK
   inhibitor: PP2A
   KEGG http://www.genome.jp/kegg-bin/show_pathway?hsa04510+208
83. re120: PARD6A [Membrane] => PARD6A (phosphorylated) [Membrane]
   modifier: TGFB1/TGFBR1
   http://www.ncbi.nlm.nih.gov/pubmed/19290479 PMID: 19290479